Regulon: MetR regulon
Species: Stenotrophomonas maltophilia K279a
Database: RegPrecise 3
Biological process: Methionine biosynthesis
Effector: Homocysteine
Regulator family: LysR
Regulator locus tag: Smlt2583
Regulog: MetR - Xanthomonadales
Regulator type: Transcription factor
Regulation mode: repressor
Size: 5 genes in 2 operons
Method: comparative genomics reconstruction; positions are relative to the first gene's start codon

Regulated operons:
Operon metR-metF
  Site: ATGAGCAGGATTCAT at -19 (score 5)
  metR (Smlt2583): Homocysteine-responsive transcriptional regulator of methionine metabolism, LysR family
  metF (Smlt2582): 5,10-methylenetetrahydrofolate reductase (EC 1.5.1.20)
Operon PF03358-PF08908-metE
  Site: ATGAATCCTGCTCAT at -71 (score 5)
  PF03358 (Smlt2584): NADPH-dependent FMN reductase
  PF08908 (Smlt2585): Protein of unknown function DUF1852
  metE (Smlt2586): 5-methyltetrahydropteroyltriglutamate--homocy5-methyltetrahydropteroyltriglutamate--homocysteine methyltransferase (EC 2.1.1.14)ent isozyme) (cobalamin-independent methionine synthase)
